MNXR176065: aniline dioxygenase

Reaction: NADH (MNXM10) + O2 (MNXM735438) + aniline (MNXM741) = 4-Aminocatechol (MNXM147822) + NAD(+) (MNXM8)
Not balanced or not checked.
Compounds:
- NADH (MNXM10; chebi:57945), C21H27N7O14P2, charge -2, SMILES NC(=O)C1=CN([C@@H]2O[C@H](COP(=O)([O-])OP(=O)([O-])OC[C@H]3O[C@@H](N4C=NC5=C4N=CN=C5N)[C@H](O)[C@@H]3O)[C@@H](O)[C@H]2O)C=CC1
- O2 (MNXM735438; chebi:15379), O2, charge 0, SMILES O=O
- aniline (MNXM741; chebi:17296), C6H7N, charge 0, SMILES NC1=CC=CC=C1
- 4-Aminocatechol (MNXM147822; chebi:81697), C6H7NO2, charge 0, SMILES NC1=CC(O)=C(O)C=C1
- NAD(+) (MNXM8; chebi:57540), C21H26N7O14P2, charge -1, SMILES NC(=O)C1=CC=C[N+]([C@@H]2O[C@H](COP(=O)([O-])OP(=O)([O-])OC[C@H]3O[C@@H](N4C=NC5=C4N=CN=C5N)[C@H](O)[C@@H]3O)[C@@H](O)[C@H]2O)=C1
EC numbers: 1.14.12.-

The same reaction in each source database:
- ModelSEED rxn21894 (aniline dioxygenase; RXN-11507.c): NADH + O2 + Aniline = NAD + H+ + 4-Aminocatechol
